fenamic acid
Rattus norvegicus, Comparative Toxicogenomics Database, MeSH C001209

Fenamic acid results in increased expression of mRNA:
- Havcr1, Krt14 (PMID 23142791)
- Lmcd1, Tgfb2 (PMID 23558518)

Fenamic acid results in decreased activity of protein:
- Cftr (PMID 15020588)

Fenamic acid affects the expression of:
- Mir210 (PMID 30169741)

Fenamic acid results in increased expression of:
- Mir34c (PMID 33367795)

Effects on cell and tissue processes:
- fenamic acid inhibits the reaction [rutecarpine results in increased positive regulation of voltage-gated chloride channel activity], in Colon, Intestinal Mucosa (PMID 18187619)
- fenamic acid inhibits the reaction [rutecarpine results in increased transepithelial chloride transport], in Colon, Intestinal Mucosa (PMID 18187619)
